Trimedoxime
Cavia porcellus, Comparative Toxicogenomics Database, MeSH D014289

Interactions in context:
- Trimedoxime inhibits the reaction [Sarin results in decreased activity of ACHE protein] (PMID 19778239)
- Trimedoxime inhibits the reaction [VX-agent results in decreased activity of ACHE protein] (PMID 19778239)
